Summary of key steps of lipoglycan biosynthesis in C
Identification of a Membrane Protein Required for Lipomannan Maturation and Lipoarabinomannan Synthesis in Corynebacterineae. Tamaryn J. Cashmore, et al. J Biol Chem. 2017 Mar 24;292(12):4976-4986. PMC5377810, F1

Summary of key steps of lipoglycan biosynthesis in C. glutamicum. A, the LM-A/LAM pathway. The early PIM intermediate AcPIM2 is assembled on the cytoplasmic leaflet of the cell membrane by GDP-Man-dependent mannosyltransferases PimA/PimB and acyltransferase PatA before being transported across the membrane for further elongation by polyprenol-phosphate-mannose-dependent mannosyltransferases (LpqW-activated MptB and MptA that form the main mannan chain; MptC and MptD that add mannose side chains) to form Cg-LM-A. Cg-LM-A is further modified by glycosyltransferases to form Cg-LAM. In mycobacteria, additional enzymes (e.g. EmbC, AftC, AftD, and CapA) are involved in the formation of a significantly larger and more complex arabinan structure. B, LM-B pathway. In C. glutamicum, a second family of lipomannans, termed Cg-LM-B, are assembled on a structurally distinct glycolipid anchor that contains the core structure Gl-A. Gl-A is extended with a single mannose residue by the cytoplasmic enzyme, MgtA, forming Gl-X, which is thought to be flipped and then elongated by MptA/B/C/D to form the end product, Cg-LM-B. This abundant species forms the bulk of LM in C. glutamicum. Whether this pathway exists in mycobacteria is unknown.
